Mechanical pathway for ROS generation during SDT
Recent Advances and Future Directions in Sonodynamic Therapy for Cancer Treatment. Priyankan Datta, et al. BME Front. 2024 Dec 27;2024(NA). PMC11671681, F6

Mechanical pathway for ROS generation during SDT. (1) Application of ultrasound. (2) Mechanical force activates the cation channel (Piezo 1). (3) Ca+2 ions enter into the cytosol from extracellular space. (4) Endoplasmic reticulum (ER) also releases Ca+2 ions into the cytosol. (5) Increase in Ca+2 concentration leads to calcium overload. (6) Calcium overload opens the mPTP in the IMM. (7) This leads to the release of cytochrome c (Cyt c). (8a) The process results in disruption of the electron transport chain or (8b) activates enzymes such as apoptosomes. (9) Disruption of the electron transport chain increases electron leakage, and the ROS concentration consequently increases. (10 and 11) Caspase 9 is released, which induces programmed cell death or apoptosis
